Roles of  in modulating plant antiviral defenses
Abscisic Acid Induces Resistance against Bamboo Mosaic Virus through Argonaute 2 and 3. Mazen Alazem, et al. Plant Physiol. 2017 May;174(1):339-355. PMC5411131, Figure 9

Roles of in modulating plant antiviral defenses. The schematic representation shows the central roles of in modulating the plant response to infection. The pathway is induced by infection (), which regulates several defense responses. However, benefits from this stimulation by inducing ABA2, which specifically supports the accumulation of (). In response to infection, AGO1, AGO2, and AGO3 are all up-regulated in an -dependent manner, but only AGO2 and AGO3 have critical effects on resistance to ( and ). AGO1 seems to play a different role in plant resistance to despite being up-regulated by , as the mutant showed a resistance phenotype (). The AGO1 regulator miR168a is also up-regulated in response to or infection, and this up-regulation maintains mAGO1 RNA within certain levels (; ). When miR168a is impaired, AGO1 does not affect plant resistance to (). However, the mutant ago1-27 exhibits a resistance phenotype due to the increased levels of AGO2, AGO3, and AGO4 (). AGO4 is down-regulated by and infection (). However, overexpression and infection together increase AGO4 level (). Nevertheless, AGO4 still contributes to anti- defense (). also was reported to be responsible for the enhanced callose deposition on plasmodesmata, which hinders viral cell-to-cell movement (; ). However, induction of the dexamethasone-inducible RNAi line gsl8i, which inhibits callose synthase, did not affect the defensive role of ABA in plants ().

Candidate Homo sapiens genes, from OCR of the figure and alias matching: AGO1, AGO3, FBXW7, AGO2, AGO4
